Glutamine amidotransferase class I (pauD2, PA1742)

Organism: Pseudomonas aeruginosa PAO1
Location: Cytoplasmic
General function: polyamine catabolic process

Gene Ontology
Process: polyamine catabolic process